Organism: Bos taurus
Type: enzyme
General function: Involved in hydrolase activity, acting on carbon-nitrog

## Associated metabolites
Zinc

Protein: APOBEC3B protein (gene APOBEC3B, UniProt A8QIC6, BMDBP02531)